GRK1 (Homo sapiens): relations recorded in PhosphoSitePlus

GRK1 controls phosphorylation of FFAR4 [PMID 24412271, 24817122]; OPRK1 [PMID 18212250, 23086943].
GRK1 has its phosphorylation controlled by PRKACA [PMID 15946941, 27014871].